One subsystem of Recon 2, a genome-scale metabolic model of Homo sapiens, version 2.04: 869 reactions and 91 genes (part 3 of 5).

reaction | equation | compartment | EC | gene rule | PMID
transport into the mitochondria (carnitine) | Elaidic carnitine [cytosol] → Elaidic carnitine [mitochondrion] | several | - | SLC25A20 | -
carnitine transferase | Coenzyme A + Elaidic carnitine → L-Carnitine + trans-Octadec-2-enoyl-CoA | mitochondrion | - | CPT2 | -
Beta oxidation  fatty acid | 5 Water + 5 Coenzyme A + 5 Nicotinamide adenine dinucleotide + 4 Flavin adenine dinucleotide oxidized + trans-Octadec-2-enoyl-CoA → 5 proton + 5 Nicotinamide adenine dinucleotide - reduced + 5 Acetyl-CoA + 4 Flavin adenine dinucleotide reduced + Octanoyl-CoA (n-C8:0CoA) | mitochondrion | 4.2.1.74 | (ACADS) or (ACADM) | -
carnitine O-palmitoyltransferase | L-Carnitine + Hexacosanoyl-CoA (n-C26:0CoA) → Coenzyme A + hexacosanoyl carnitine | cytosol | 2.3.1.21 | (CPT1B) or (CPT1B) or (CPT1B) or (CPT1C) or (CPT1A) or (CPT1B) | -
transport into the mitochondria (carnitine) | hexacosanoyl carnitine [cytosol] → hexacosanoyl carnitine [mitochondrion] | several | - | SLC25A20 | -
carnitine transferase | Coenzyme A + hexacosanoyl carnitine → L-Carnitine + Hexacosanoyl-CoA (n-C26:0CoA) | mitochondrion | - | CPT2 | -
carnitine fatty-acyl transferase | L-Carnitine + heptadecanoyl coa → Coenzyme A + heptadecanoyl carnitine | cytosol | 2.3.1.21 | (CPT1B) or (CPT1B) or (CPT1A) or (CPT1C) or (CPT1B) | 1988962
heptadecanoate transport into the mitochondria | heptadecanoyl carnitine [cytosol] → heptadecanoyl carnitine [mitochondrion] | several | - | SLC25A20 | 14598172
heptadecanoate transport into the mitochondria | Coenzyme A + heptadecanoyl carnitine → L-Carnitine + heptadecanoyl coa | mitochondrion | - | CPT2 | 11274214, 1528846, 1988962
Beta oxidation of long chain fatty acid (odd chain) | 7 Water + 7 Coenzyme A + 7 Nicotinamide adenine dinucleotide + 7 Flavin adenine dinucleotide oxidized + heptadecanoyl coa → 7 proton + 7 Nicotinamide adenine dinucleotide - reduced + 7 Acetyl-CoA + Propanoyl-CoA + 7 Flavin adenine dinucleotide reduced | mitochondrion | 1.3.99.3 | ACADM | 2565344
RE3190 | Coenzyme A + 3-oxo-(2S)-methylisocapryloyl-CoA ⇌ Propanoyl-CoA + 4-methyl-pentanoyl-CoA | mitochondrion | 2.3.1.16 | (ACAA2) or (HADHB) or (HADHA) | 10407780, 9469587, 9819701
RE3186 | Flavin adenine dinucleotide oxidized + 4-methyl-pentanoyl-CoA ⇌ Flavin adenine dinucleotide reduced + 4-methyl-trans-2-pentenoyl-CoA | mitochondrion | 1.3.99.3 | (ACADM) or (ACADL) or (ACADSB) | 10407780, 9469587, 9819701
RE3194 | Water + 4-methyl-trans-2-pentenoyl-CoA ⇌ 3(S)-hydroxy-4-methyl-pentanoyl-CoA | mitochondrion | 4.2.1.17 | (ECHS1) or (HADHA) or (EHHADH) or (HADHB) | 10407780, 9469587, 9819701
RE3179 | Nicotinamide adenine dinucleotide + 3(S)-hydroxy-4-methyl-pentanoyl-CoA ⇌ proton + Nicotinamide adenine dinucleotide - reduced + 3-oxo-4-methyl-pentanoyl-CoA | mitochondrion | 1.1.1.35 | (HADHA) or (HSD17B4) or (EHHADH) or (HADH) or (HSD17B10) or (HADHB) | 10407780, 9469587, 9819701
fatty acid beta oxidation(C17-->C15)m | Water + Coenzyme A + Nicotinamide adenine dinucleotide + Flavin adenine dinucleotide oxidized + heptadecanoyl coa → proton + Nicotinamide adenine dinucleotide - reduced + Acetyl-CoA + Flavin adenine dinucleotide reduced + pentadecanoyl Coenzyme A | mitochondrion | - | ACADVL and HADHA and HADHB | -
Beta oxidation of long chain fatty acid (odd chain) | 6 Water + 6 Coenzyme A + 6 Nicotinamide adenine dinucleotide + 6 Flavin adenine dinucleotide oxidized + pentadecanoyl Coenzyme A → 6 proton + 6 Nicotinamide adenine dinucleotide - reduced + 6 Acetyl-CoA + Propanoyl-CoA + 6 Flavin adenine dinucleotide reduced | mitochondrion | 1.3.99.3 | (ACADS) or (ACADM) | 2565344
fatty acid beta oxidation(C15-->C13)m | Water + Coenzyme A + Nicotinamide adenine dinucleotide + Flavin adenine dinucleotide oxidized + pentadecanoyl Coenzyme A → proton + Nicotinamide adenine dinucleotide - reduced + Acetyl-CoA + Flavin adenine dinucleotide reduced + tridecanoylcoa | mitochondrion | - | ACADVL and HADHA and HADHB | -
fatty acid beta oxidation(C13-->C11)m | Water + Coenzyme A + Nicotinamide adenine dinucleotide + Flavin adenine dinucleotide oxidized + tridecanoylcoa → proton + Nicotinamide adenine dinucleotide - reduced + Acetyl-CoA + Flavin adenine dinucleotide reduced + undecanoylcoa | mitochondrion | - | ACADVL and HADHA and HADHB | -
fatty acid beta oxidation(C11-->C9)m | Water + Coenzyme A + Nicotinamide adenine dinucleotide + Flavin adenine dinucleotide oxidized + undecanoylcoa → proton + Nicotinamide adenine dinucleotide - reduced + Acetyl-CoA + Flavin adenine dinucleotide reduced + nonanoylcoa | mitochondrion | - | ACADM and ECHS1 and HADH and ACAA2 | -
fatty acid beta oxidation(C9-->C7)m | Water + Coenzyme A + Nicotinamide adenine dinucleotide + Flavin adenine dinucleotide oxidized + nonanoylcoa → proton + Nicotinamide adenine dinucleotide - reduced + Acetyl-CoA + Flavin adenine dinucleotide reduced + heptanoylcoa | mitochondrion | - | ACADM and ECHS1 and HADH and ACAA2 | -
fatty acid beta oxidation(C7-->C5)m | Water + Coenzyme A + Nicotinamide adenine dinucleotide + Flavin adenine dinucleotide oxidized + heptanoylcoa → proton + Nicotinamide adenine dinucleotide - reduced + Acetyl-CoA + Flavin adenine dinucleotide reduced + pentanoylcoa | mitochondrion | - | ACADM and ECHS1 and HADH and ACAA2 | -
fatty acid beta oxidation(C5-->C3)m | Water + Coenzyme A + Nicotinamide adenine dinucleotide + Flavin adenine dinucleotide oxidized + pentanoylcoa → proton + Nicotinamide adenine dinucleotide - reduced + Acetyl-CoA + Propanoyl-CoA + Flavin adenine dinucleotide reduced | mitochondrion | - | ACADS and ECHS1 and HADH and ACAA2 | -
carnitine O-palmitoyltransferase | L-Carnitine + lignocericyl coenzyme A → Coenzyme A + lignoceryl carnitine | cytosol | 2.3.1.21 | (CPT1B) or (CPT1B) or (CPT1B) or (CPT1C) or (CPT1A) or (CPT1B) | -
transport into the mitochondria (carnitine) | lignoceryl carnitine [cytosol] → lignoceryl carnitine [mitochondrion] | several | - | SLC25A20 | -
transport into the mitochondria (carnitine) | Coenzyme A + lignoceryl carnitine → L-Carnitine + lignocericyl coenzyme A | mitochondrion | - | CPT2 | -
carnitine O-palmitoyltransferase | L-Carnitine + linoelaidyl coenzyme A → Coenzyme A + Linoelaidyl carnitine | cytosol | 2.3.1.21 | (CPT1B) or (CPT1B) or (CPT1B) or (CPT1C) or (CPT1A) or (CPT1B) | -
transport into the mitochondria (carnitine) | Linoelaidyl carnitine [cytosol] → Linoelaidyl carnitine [mitochondrion] | several | - | SLC25A20 | -
carnitine transferase | Coenzyme A + Linoelaidyl carnitine → L-Carnitine + linoelaidyl coenzyme A | mitochondrion | - | CPT2 | -
Beta oxidation of fatty acid | 5 Water + 5 Coenzyme A + 5 Nicotinamide adenine dinucleotide + 3 Flavin adenine dinucleotide oxidized + linoelaidyl coenzyme A → 5 proton + 5 Nicotinamide adenine dinucleotide - reduced + 5 Acetyl-CoA + 3 Flavin adenine dinucleotide reduced + Octanoyl-CoA (n-C8:0CoA) | mitochondrion | 4.2.1.74 | (ACADM) or (ACADS) | -
fatty acid beta oxidation trans(C18:2-->C16:2)m | Water + Coenzyme A + Nicotinamide adenine dinucleotide + Flavin adenine dinucleotide oxidized + linoelaidyl coenzyme A → proton + Nicotinamide adenine dinucleotide - reduced + Acetyl-CoA + Flavin adenine dinucleotide reduced + trans7,10-hexadecadienoylcoa | mitochondrion | - | ACADVL and HADHA and HADHB | 20195903, 20490924
fatty acid beta oxidation(C16:2-->C16:2OH)m | Water + Flavin adenine dinucleotide oxidized + trans7,10-hexadecadienoylcoa → Flavin adenine dinucleotide reduced + 3-hydroxy trans7,10-hexadecadienoylcoa | mitochondrion | - | ACADVL and HADHA | 21281499
transport of 3-hydroxy trans7,10-hexadecadienoylcoa from mitochondria into cytosol | 3-hydroxy trans7,10-hexadecadienoylcoa [mitochondrion] ⇌ 3-hydroxy trans7,10-hexadecadienoylcoa [cytosol] | several | - | DBI | 20511713, 11859412, 16908521, 8001684
production of 3-hydroxy hexadecadienoyl carnitine | L-Carnitine + 3-hydroxy trans7,10-hexadecadienoylcoa ⇌ Coenzyme A + 3-hydroxy trans7,10-hexadecadienoyl carnitine | cytosol | - | CPT1A or CPT1B or CPT1C | 21281499
excretion of C16:2OH | 3-hydroxy trans7,10-hexadecadienoyl carnitine [cytosol] → 3-hydroxy trans7,10-hexadecadienoyl carnitine [extracellular space] | several | - | - | 21281499
fatty acid beta oxidation trans(C16:2-->C14:2)m | Water + Coenzyme A + Nicotinamide adenine dinucleotide + Flavin adenine dinucleotide oxidized + trans7,10-hexadecadienoylcoa → proton + Nicotinamide adenine dinucleotide - reduced + Acetyl-CoA + Flavin adenine dinucleotide reduced + trans5,8tetradecadienoylcoa | mitochondrion | - | ACADVL and HADHA and HADHB | 20195903, 20490924
fatty acid beta oxidation(C14:2-->C14:2OH)m | Water + Flavin adenine dinucleotide oxidized + trans5,8tetradecadienoylcoa → Flavin adenine dinucleotide reduced + 3-hydroxy trans5,8tetradecadienoyl coa | mitochondrion | - | ACADVL and HADHA | 21281499
transport of 3-hydroxytetradeca dienoyl coa from mitochondria into cytosol | 3-hydroxy trans5,8tetradecadienoyl coa [mitochondrion] ⇌ 3-hydroxy trans5,8tetradecadienoyl coa [cytosol] | several | - | DBI | 20511713, 11859412, 16908521, 8001684
production of 3-hydroxytetradeca dienoyl carnitine | L-Carnitine + 3-hydroxy trans5,8tetradecadienoyl coa ⇌ Coenzyme A + 3-hydroxy trans5,8tetradecadienoyl carnitine | cytosol | - | CPT1A or CPT1B or CPT1C | 21281499
excretion of C14:2-OH | 3-hydroxy trans5,8tetradecadienoyl carnitine [cytosol] → 3-hydroxy trans5,8tetradecadienoyl carnitine [extracellular space] | several | - | - | 21281499
fatty acid beta oxidation trans(C14:2-->C12:2)m | Water + Coenzyme A + Nicotinamide adenine dinucleotide + Flavin adenine dinucleotide oxidized + trans5,8tetradecadienoylcoa → proton + Nicotinamide adenine dinucleotide - reduced + Acetyl-CoA + Flavin adenine dinucleotide reduced + trans3,6dodecadienoylcoa | mitochondrion | - | ACADVL and HADHA and HADHB | 20195903, 20490924
isomerization trans(C12:2)m | trans3,6dodecadienoylcoa → trans2,6dodecadienoylcoa | mitochondrion | - | ECI1 | -
fatty acid beta oxidation trans(C12:2-->C10:1)m | Water + Coenzyme A + Nicotinamide adenine dinucleotide + trans2,6dodecadienoylcoa → proton + Nicotinamide adenine dinucleotide - reduced + Acetyl-CoA + trans4decenoylcoa | mitochondrion | - | ECHS1 and HADH and ACAA2 | 20195903, 20490924
fatty acid beta oxidation trans(C10:1-->C10:2)m | Flavin adenine dinucleotide oxidized + trans4decenoylcoa → Flavin adenine dinucleotide reduced + cis2trans4decadienoylcoa | mitochondrion | - | ACADM | 15337167
fatty acid beta oxidation trans(C10:2-->C10:1)m | proton + Nicotinamide adenine dinucleotide phosphate - reduced + cis2trans4decadienoylcoa → Nicotinamide adenine dinucleotide phosphate + 3-decenoylcoa | mitochondrion | - | DECR1 | 7818482
carnitine O-palmitoyltransferase | L-Carnitine + linoleic coenzyme A → Coenzyme A + Linoleyl carnitine | cytosol | 2.3.1.21 | (CPT1B) or (CPT1B) or (CPT1B) or (CPT1C) or (CPT1A) or (CPT1B) | -
transport into the mitochondria (carnitine) | Linoleyl carnitine [cytosol] → Linoleyl carnitine [mitochondrion] | several | - | SLC25A20 | -
carnitine transferase | Coenzyme A + Linoleyl carnitine → L-Carnitine + linoleic coenzyme A | mitochondrion | - | CPT2 | -
Beta oxidation of fatty acid | 5 Water + 5 Coenzyme A + 5 Nicotinamide adenine dinucleotide + 3 Flavin adenine dinucleotide oxidized + linoleic coenzyme A → 5 proton + 5 Nicotinamide adenine dinucleotide - reduced + 5 Acetyl-CoA + 3 Flavin adenine dinucleotide reduced + Octanoyl-CoA (n-C8:0CoA) | mitochondrion | 4.2.1.74 | (ACADM) or (ACADS) | -
RE1514 | Coenzyme A + ATP + linoleate ⇌ AMP + Diphosphate + linoleic coenzyme A | mitochondrion | 6.2.1.3 | (ACSL4) or (ACSL3) or (ACSL1) or (ACSL5) or (ACSL6) | 10479480, 10675551, 11707336, 9784915
RE1516 | Flavin adenine dinucleotide oxidized + linoleic coenzyme A ⇌ Flavin adenine dinucleotide reduced + trans,cis,cis-2,9,12-octadecatrienoyl-CoA | mitochondrion | 1.3.99.13 | (ACADL) or (ACOX1) | 10407780, 11356167, 8973539
RE1523 | Water + trans,cis,cis-2,9,12-octadecatrienoyl-CoA ⇌ (3S)-3-hydroxylinoleoyl-CoA | mitochondrion | 4.2.1.17 | (ECHS1) or (HADHA) or (EHHADH) or (HADHB) | 10407780, 7923814, 9568246, 9920399
RE0512 | Nicotinamide adenine dinucleotide + (3S)-3-hydroxylinoleoyl-CoA → proton + Nicotinamide adenine dinucleotide - reduced + 3-oxolinoleoyl-CoA | mitochondrion | 1.1.1.35 | (HADHA) or (HSD17B4) or (EHHADH) or (HADH) or (HSD17B10) or (HADHB) | 7846063
fatty acid beta oxidation(C18:2-->C16:2)m | Water + Coenzyme A + Nicotinamide adenine dinucleotide + Flavin adenine dinucleotide oxidized + linoleic coenzyme A → proton + Nicotinamide adenine dinucleotide - reduced + Acetyl-CoA + Flavin adenine dinucleotide reduced + 7,10-hexadecadienoylcoa | mitochondrion | - | ACADVL and HADHA and HADHB | -
fatty acid beta oxidation(C16:2-->C14:2)m | Water + Coenzyme A + Nicotinamide adenine dinucleotide + Flavin adenine dinucleotide oxidized + 7,10-hexadecadienoylcoa → proton + Nicotinamide adenine dinucleotide - reduced + Acetyl-CoA + Flavin adenine dinucleotide reduced + 5,8-tetradecadienoylcoa | mitochondrion | - | ACADVL and HADHA and HADHB | 20195903, 20490924
fatty acid beta oxidation(C18:2-->C18:2OH)m | Water + Flavin adenine dinucleotide oxidized + linoleic coenzyme A → Flavin adenine dinucleotide reduced + 3-hydroxyoctadecadienoylcoa | mitochondrion | - | ACADVL and HADHA | 9510849
transport of 3-hydroxyoctadecadienoyl coa from mitochondria into cytosol | 3-hydroxyoctadecadienoylcoa [mitochondrion] ⇌ 3-hydroxyoctadecadienoylcoa [cytosol] | several | - | DBI | 20511713, 11859412, 16908521, 8001684
production of 3-hydroxyoctadecadienoylcarnitine | L-Carnitine + 3-hydroxyoctadecadienoylcoa ⇌ Coenzyme A + 3-hydroxyoctadecadienoylcarnitine | cytosol | - | CPT1A or CPT1B or CPT1C | -
transport of 3-hydroxyoctadecadienoyl carnitine into extra cellular space | 3-hydroxyoctadecadienoylcarnitine [cytosol] → 3-hydroxyoctadecadienoylcarnitine [extracellular space] | several | - | - | -
carnitine O-palmitoyltransferase | L-Carnitine + alpha-Linolenoyl-CoA → Coenzyme A + alpha-linolenyl carnitine | cytosol | 2.3.1.21 | (CPT1B) or (CPT1B) or (CPT1B) or (CPT1C) or (CPT1A) or (CPT1B) | -
transport into the mitochondria (carnitine) | alpha-linolenyl carnitine [cytosol] → alpha-linolenyl carnitine [mitochondrion] | several | - | SLC25A20 | -
carnitine transferase | Coenzyme A + alpha-linolenyl carnitine → L-Carnitine + alpha-Linolenoyl-CoA | mitochondrion | - | CPT2 | -
Beta oxidation of fatty acid | 5 Water + 5 Coenzyme A + 5 Nicotinamide adenine dinucleotide + 2 Flavin adenine dinucleotide oxidized + alpha-Linolenoyl-CoA → 5 proton + 5 Nicotinamide adenine dinucleotide - reduced + 5 Acetyl-CoA + 2 Flavin adenine dinucleotide reduced + Octanoyl-CoA (n-C8:0CoA) | mitochondrion | 4.2.1.74 | (ACADM) or (ACADS) | -
fatty acid beta oxidation(C18:3-->C16:3)m | Water + Coenzyme A + Nicotinamide adenine dinucleotide + Flavin adenine dinucleotide oxidized + alpha-Linolenoyl-CoA → proton + Nicotinamide adenine dinucleotide - reduced + Acetyl-CoA + Flavin adenine dinucleotide reduced + 7,10,13-hexadecatrienoylcoa | mitochondrion | - | ACADVL and HADHA and HADHB | 20195903, 20490924
fatty acid beta oxidation(C16:3-->C14:3)m | Water + Coenzyme A + Nicotinamide adenine dinucleotide + Flavin adenine dinucleotide oxidized + 7,10,13-hexadecatrienoylcoa → proton + Nicotinamide adenine dinucleotide - reduced + Acetyl-CoA + Flavin adenine dinucleotide reduced + 5,8,11-tetradecatrienoylcoa | mitochondrion | - | ACADVL and HADHA and HADHB | 20195903, 20490924
carnitine O-palmitoyltransferase | L-Carnitine + gamma-linolenoyl-CoA(4-) → Coenzyme A + gamma-linolenyl carnitine | cytosol | 2.3.1.21 | (CPT1B) or (CPT1B) or (CPT1B) or (CPT1C) or (CPT1A) or (CPT1B) | -
transport into the mitochondria (carnitine) | gamma-linolenyl carnitine [cytosol] → gamma-linolenyl carnitine [mitochondrion] | several | - | SLC25A20 | -
carnitine transferase | Coenzyme A + gamma-linolenyl carnitine → L-Carnitine + gamma-linolenoyl-CoA(4-) | mitochondrion | 2.3.1.21 | CPT2 | -
carnitine O-palmitoyltransferase | L-Carnitine + nervonyl coenzyme A → Coenzyme A + Nervonyl carnitine | cytosol | 2.3.1.21 | (CPT1B) or (CPT1B) or (CPT1B) or (CPT1C) or (CPT1A) or (CPT1B) | -
transport into the mitochondria (carnitine) | Nervonyl carnitine [cytosol] → Nervonyl carnitine [mitochondrion] | several | - | SLC25A20 | -
carnitine transferase | Coenzyme A + Nervonyl carnitine → L-Carnitine + nervonyl coenzyme A | mitochondrion | - | CPT2 | -
carnitine fatty-acyl transferase | L-Carnitine + pentadecanoyl Coenzyme A → Coenzyme A + pendtadenoyl carnitine | cytosol | 2.3.1.21 | (CPT1B) or (CPT1B) or (CPT1B) or (CPT1A) or (CPT1C) or (CPT1B) | 1988962
pentadecanoate transport into the mitochondria | pendtadenoyl carnitine [cytosol] → pendtadenoyl carnitine [mitochondrion] | several | - | SLC25A20 | 14598172
pentadecanoate transport into the mitochondria | Coenzyme A + pendtadenoyl carnitine → L-Carnitine + pentadecanoyl Coenzyme A | mitochondrion | - | CPT2 | 11274214, 1528846, 1988962
carnitine fatty-acyl transferase | L-Carnitine + R total 2 coenzyme A → Coenzyme A + R total 2 carnitine | cytosol | 2.3.1.21 | (CPT1B) or (CPT1B) or (CPT1B) or (CPT1A) or (CPT1C) or (CPT1B) | 1988962
R group transport into the mitochondria | R total 2 carnitine [cytosol] → R total 2 carnitine [mitochondrion] | several | - | SLC25A20 | 14598172
R group transport into the mitochondria | Coenzyme A + R total 2 carnitine → L-Carnitine + R total 2 coenzyme A | mitochondrion | - | CPT2 | 11274214, 1528846, 1988962
carnitine fatty-acyl transferase | L-Carnitine + R total 3 Coenzyme A → Coenzyme A + R total 3 carnitine | cytosol | 2.3.1.21 | (CPT1B) or (CPT1B) or (CPT1B) or (CPT1A) or (CPT1C) or (CPT1B) | 1988962
R group transport into the mitochondria | R total 3 carnitine [cytosol] → R total 3 carnitine [mitochondrion] | several | - | SLC25A20 | 14598172
R group transport into the mitochondria | Coenzyme A + R total 3 carnitine → L-Carnitine + R total 3 Coenzyme A | mitochondrion | - | CPT2 | 11274214, 1528846, 1988962
carnitine fatty-acyl transferase | L-Carnitine + R total Coenzyme A → Coenzyme A + R total carnitine | cytosol | 2.3.1.21 | (CPT1B) or (CPT1B) or (CPT1B) or (CPT1A) or (CPT1C) or (CPT1B) | 1988962
R group transport into the mitochondria | R total carnitine [cytosol] → R total carnitine [mitochondrion] | several | - | SLC25A20 | 14598172
R group transport into the mitochondria | Coenzyme A + R total carnitine → L-Carnitine + R total Coenzyme A | mitochondrion | - | CPT2 | 11274214, 1528846, 1988962
carnitine O-palmitoyltransferase | L-Carnitine + stearidonyl coenzyme A → Coenzyme A + stearidonyl carnitine | cytosol | 2.3.1.21 | (CPT1B) or (CPT1B) or (CPT1B) or (CPT1C) or (CPT1A) or (CPT1B) | -
transport into the mitochondria (carnitine) | stearidonyl carnitine [cytosol] → stearidonyl carnitine [mitochondrion] | several | - | SLC25A20 | -
carnitine transferase | Coenzyme A + stearidonyl carnitine → L-Carnitine + stearidonyl coenzyme A | mitochondrion | - | CPT2 | -
carnitine O-palmitoyltransferase | L-Carnitine + tetracosapentaenoyl coenzyme A, n-3 → Coenzyme A + tetracosapentaenoyl carnitine | cytosol | 2.3.1.21 | (CPT1B) or (CPT1B) or (CPT1B) or (CPT1C) or (CPT1A) or (CPT1B) | -
transport into the mitochondria (carnitine) | tetracosapentaenoyl carnitine [cytosol] → tetracosapentaenoyl carnitine [mitochondrion] | several | - | SLC25A20 | -
carnitine transferase | Coenzyme A + tetracosapentaenoyl carnitine → L-Carnitine + tetracosapentaenoyl coenzyme A, n-3 | mitochondrion | - | CPT2 | -
carnitine O-palmitoyltransferase | L-Carnitine + tetracosapentaenoyl coenzyme A, n-6 → Coenzyme A + tetracosapentaenoyl carnitine | cytosol | 2.3.1.21 | (CPT1B) or (CPT1B) or (CPT1B) or (CPT1C) or (CPT1A) or (CPT1B) | -
transport into the mitochondria (carnitine) | tetracosapentaenoyl carnitine [cytosol] → tetracosapentaenoyl carnitine [mitochondrion] | several | - | SLC25A20 | -
carnitine transferase | Coenzyme A + tetracosapentaenoyl carnitine → L-Carnitine + tetracosapentaenoyl coenzyme A, n-6 | mitochondrion | - | CPT2 | -
carnitine O-palmitoyltransferase | L-Carnitine + tetracosatetraenoyl coenzyme A → Coenzyme A + Tetracosatetraenoyl carnitine | cytosol | 2.3.1.21 | (CPT1B) or (CPT1B) or (CPT1B) or (CPT1C) or (CPT1A) or (CPT1B) | -
transport into the mitochondria (carnitine) | Tetracosatetraenoyl carnitine [cytosol] → Tetracosatetraenoyl carnitine [mitochondrion] | several | - | SLC25A20 | -
carnitine transferase | Coenzyme A + Tetracosatetraenoyl carnitine → L-Carnitine + tetracosatetraenoyl coenzyme A | mitochondrion | - | CPT2 | -
carnitine O-palmitoyltransferase | L-Carnitine + timnodonyl coenzyme A → Coenzyme A + Timnodonyl carnitine | cytosol | 2.3.1.21 | (CPT1B) or (CPT1B) or (CPT1B) or (CPT1C) or (CPT1A) or (CPT1B) | -
transport into the mitochondria (carnitine) | Timnodonyl carnitine [cytosol] → Timnodonyl carnitine [mitochondrion] | several | - | SLC25A20 | -
carnitine transferase | Coenzyme A + Timnodonyl carnitine → L-Carnitine + timnodonyl coenzyme A | mitochondrion | - | CPT2 | -
carnitine O-palmitoyltransferase | L-Carnitine + Tetradecanoyl-CoA (n-C14:0CoA) → Coenzyme A + tetradecanoyl carnitine | cytosol | 2.3.1.21 | (CPT1B) or (CPT1B) or (CPT1A) or (CPT1B) or (CPT1C) or (CPT1B) | -
transport into the mitochondria (carnitine) | tetradecanoyl carnitine [cytosol] → tetradecanoyl carnitine [mitochondrion] | several | - | SLC25A20 | -
carnitine transferase | Coenzyme A + tetradecanoyl carnitine → L-Carnitine + Tetradecanoyl-CoA (n-C14:0CoA) | mitochondrion | - | CPT2 | -
carnitine O-palmitoyltransferase | L-Carnitine + vaccenyl coenzyme A → Coenzyme A + Vaccenyl carnitine | cytosol | 2.3.1.21 | (CPT1B) or (CPT1B) or (CPT1B) or (CPT1C) or (CPT1A) or (CPT1B) | -
transport into the mitochondria (carnitine) | Vaccenyl carnitine [cytosol] → Vaccenyl carnitine [mitochondrion] | several | - | SLC25A20 | -
carnitine transferase | Coenzyme A + Vaccenyl carnitine → L-Carnitine + vaccenyl coenzyme A | mitochondrion | - | CPT2 | -
Beta oxidation  fatty acid | 5 Water + 5 Coenzyme A + 5 Nicotinamide adenine dinucleotide + 4 Flavin adenine dinucleotide oxidized + vaccenyl coenzyme A → 5 proton + 5 Nicotinamide adenine dinucleotide - reduced + 5 Acetyl-CoA + 4 Flavin adenine dinucleotide reduced + Octanoyl-CoA (n-C8:0CoA) | mitochondrion | 4.2.1.74 | (ACADS) or (ACADM) | -
Palmitoyl-CoA:L-carnitine O-palmitoyltransferase Fatty acid metabolism EC:2.3.1.21 | Malonyl-CoA + L-Carnitine → Coenzyme A + Malonyl-Carnitin | cytosol | 2.3.1.21 | CPT1A and CPT2 | 1735445, 1988962, 2355017, 6361812, 7892212 Closed in the default model.
Palmitoyl-CoA:L-carnitine O-palmitoyltransferase Fatty acid metabolism EC:2.3.1.21 | L-Carnitine + linoleic coenzyme A → Coenzyme A + linoleic-Carnitine | cytosol | 2.3.1.21 | - | 1735445, 1988962, 2355017, 6361812, 7892212 Closed in the default model.
Palmitoyl-CoA:L-carnitine O-palmitoyltransferase Fatty acid metabolism EC:2.3.1.21 | L-Carnitine + palmitoleyl-CoA(4-) → Coenzyme A + palmitoleoyl-Carnitine | cytosol | 2.3.1.21 | (AI971036.1) or (IDH1) or (IDH2) | 1735445, 1988962, 2355017, 6361812, 7892212 Closed in the default model.
EC:2.3.1.21 | L-Carnitine + Octadecenoyl-CoA (n-C18:1CoA) → Coenzyme A + L-Oleoylcarnitine | cytosol | 2.3.1.21 | - | 1735445, 1988962, 2355017, 6361812, 7892212 Closed in the default model.
EC:2.3.1.21 | Propanoyl-CoA + L-Carnitine → Coenzyme A + O-Propanoylcarnitine | cytosol | 2.3.1.21 | - | 12133002, 4475632, 5810070
production of decanoylcarnitine | L-Carnitine + Decanoyl-CoA (n-C10:0CoA) ⇌ Coenzyme A + decanoyl carnitine | cytosol | - | CPT1A or CPT1B or CPT1C | 18767270, 18075239
transport of decanoyl carnitine into extra cellular space | decanoyl carnitine [cytosol] → decanoyl carnitine [extracellular space] | several | - | - | -
production of decenoylcarnitine | L-Carnitine + decenoylcoa ⇌ Coenzyme A + decenoyl carnitine | cytosol | - | CPT1A or CPT1B or CPT1C | 7551818
transport of decenoyl carnitine into extra cellular space | decenoyl carnitine [cytosol] → decenoyl carnitine [extracellular space] | several | - | - | -
production of decadienoylcarnitine | L-Carnitine + decadienoylcoa ⇌ Coenzyme A + decadienoyl carnitine | cytosol | - | CPT1A or CPT1B or CPT1C | 19578400
trnasport of decadienoyl carnitine into the extra cellular space | decadienoyl carnitine [cytosol] → decadienoyl carnitine [extracellular space] | several | - | - | 21215187
production of sebacoylcarnitine | L-Carnitine + sebacoylcoa ⇌ Coenzyme A + sebacoyl carnitine | cytosol | - | CPT1A or CPT1B or CPT1C | 20173117
transport of sebacoyl carnitine into cytosol | sebacoyl carnitine [peroxisome] ⇌ sebacoyl carnitine [cytosol] | several | - | SLC25A20 | -
transport of sebacoyl carnitine into extra cellular space | sebacoyl carnitine [cytosol] → sebacoyl carnitine [extracellular space] | several | - | - | 6959231, 3119938
production of dodecanoylcarnitine | L-Carnitine + Dodecanoyl-CoA (n-C12:0CoA) ⇌ Coenzyme A + lauroyl carnitine | cytosol | - | CPT1A or CPT1B or CPT1C | 12828998, 9498103, 3955080
transport of lauroyl carnitine into extra cellular space | lauroyl carnitine [cytosol] → lauroyl carnitine [extracellular space] | several | - | - | 12828998, 9498103
production of dodecenoylcarnitine | L-Carnitine + trans-Dodec-2-enoyl-CoA ⇌ Coenzyme A + dodecenoyl carnitine | cytosol | - | CPT1A or CPT1B or CPT1C | 18678604
transport of dodecenoyl carnitine into extra cellular space | dodecenoyl carnitine [cytosol] → dodecenoyl carnitine [extracellular space] | several | - | - | -
Beta oxidation of long chain fatty acid | Water + Coenzyme A + Nicotinamide adenine dinucleotide + 4,8 dimethylnonanoyl-CoA → proton + Nicotinamide adenine dinucleotide - reduced + Acetyl-CoA + 2,6 dimethylheptanoyl-CoA | mitochondrion | 1.3.99.3 | ACADM | 9819701
fatty acid beta oxidation(C9br-->C7br)m | Water + Coenzyme A + Nicotinamide adenine dinucleotide + Flavin adenine dinucleotide oxidized + 4,8 dimethylnonanoyl-CoA → proton + Nicotinamide adenine dinucleotide - reduced + Acetyl-CoA + Flavin adenine dinucleotide reduced + 2,6-dimethyl heptanoylcoa | mitochondrion | - | - | 9469587, 9714723, 11591435 Closed in the default model.
fatty-acyl-ACP hydrolase | Water + Dodecanoyl-ACP (n-C12:0ACP) ⇌ proton + acyl carrier protein + laurate | cytosol | 3.1.2.14 | OLAH | 9159116
Acetyl-CoA ACP transacylase | Acetyl-CoA + acyl carrier protein ⇌ Coenzyme A + Acetyl-ACP | cytosol | 2.3.1.38 | FASN | 11756679, 15507492
fatty-acyl-ACP hydrolase | Water + Myristoyl-ACP (n-C14:0ACP) ⇌ proton + acyl carrier protein + tetradecanoate (n-C14:0) | cytosol | 3.1.2.14 | OLAH | 9159116
fatty-acyl-ACP hydrolase | Water + cis-tetradec-7-enoyl-[acyl-carrier protein] (n-C14:1) ⇌ proton + acyl carrier protein + tetradecenoate (n-C14:1) | cytosol | 3.1.2.14 | OLAH | 9159116
fatty-acyl-ACP hydrolase | Water + Palmitoyl-ACP (n-C16:0ACP) ⇌ proton + acyl carrier protein + Hexadecanoate (n-C16:0) | cytosol | 3.1.2.14 | (OLAH) or (FASN) | 9159116
fatty-acyl-ACP hydrolase | Water + cis-hexadec-9-enoyl-[acyl-carrier protein] (n-C16:1) ⇌ proton + acyl carrier protein + Hexadecenoate (n-C16:1) | cytosol | 3.1.2.14 | OLAH | 9159116
fatty-acyl-ACP hydrolase | Water + Octadecanoyl-ACP (n-C18:0ACP) ⇌ proton + acyl carrier protein + octadecanoate (n-C18:0) | cytosol | 3.1.2.14 | OLAH | 9159116
fatty-acyl-ACP hydrolase | Water + cis-octadec-11-enoyl-[acyl-carrier protein] (n-C18:1) ⇌ proton + acyl carrier protein + octadecenoate (n-C18:1) | cytosol | 3.1.2.14 | OLAH | 9159116
fatty-acyl-ACP hydrolase | Water + linoleic acid ACP (all cis) ⇌ proton + acyl carrier protein + linoleate | cytosol | 3.1.2.14 | - | 9159116
fatty-acyl-ACP hydrolase | Water + linoelaidic acid ACP (all trans) ⇌ proton + acyl carrier protein + linoelaidic acid (all trans C18:2) | cytosol | 3.1.2.14 | - | 9159116
fatty-acyl-ACP hydrolase | Water + Octadecynoyl-ACP (n-C18:2ACP) ⇌ proton + acyl carrier protein + octadecadienoate (n-C18:2) | cytosol | 3.1.2.14 | OLAH | 9159116
Malonyl-CoA-ACP transacylase | Malonyl-CoA + acyl carrier protein ⇌ Coenzyme A + Malonyl-[acyl-carrier protein] | cytosol | 2.3.1.85 | FASN | 11756679, 15507492
fatty-acid--CoA ligase | ATP + Coenzyme A + linoelaidic acid (all trans C18:2) ⇌ AMP + Diphosphate + linoelaidyl coenzyme A | cytosol | 6.2.1.3 | ACSL1 | 15292367
fatty-acid--CoA ligase | ATP + Coenzyme A + linoleate ⇌ AMP + Diphosphate + linoleic coenzyme A | cytosol | 6.2.1.3 | (ACSL1) or (ACSL4) or (ACSBG2) or (ACSL3) | 15292367
RE3161 | proton + Malonyl-CoA + linoleic coenzyme A → carbon dioxide + Coenzyme A + 3-oxoeicosa-cis,cis-11,14-dienoyl-CoA | cytosol | - | (ELOVL4) or (ELOVL6) or (ELOVL5) or (ELOVL2) | 10970790
RE3162 | proton + Nicotinamide adenine dinucleotide phosphate - reduced + 3-oxoeicosa-cis,cis-11,14-dienoyl-CoA ⇌ Nicotinamide adenine dinucleotide phosphate + (3S)-hydroxy-eicosa-cis,cis-11,14-dienoyl-CoA | cytosol | - | - | 10970790
RE3163 | (3S)-hydroxy-eicosa-cis,cis-11,14-dienoyl-CoA ⇌ Water + trans,cis,cis-2,11,14-eicosatrienoyl-CoA | cytosol | - | - | 10970790
RE3164 | proton + Nicotinamide adenine dinucleotide phosphate - reduced + trans,cis,cis-2,11,14-eicosatrienoyl-CoA ⇌ Nicotinamide adenine dinucleotide phosphate + cis,cis-11,14-eicosadienoyl-CoA | cytosol | - | - | 10970790
C181 fatty acid activation | ATP + Coenzyme A + octadecenoate (n-C18:1) → AMP + Diphosphate + Octadecenoyl-CoA (n-C18:1CoA) | cytosol | 6.2.1.3 | (ACSL1) or (ACSL3) or (ACSL3) or (ACSL4) or (ACSBG2) | -
C180 fatty acid activation | ATP + Coenzyme A + octadecanoate (n-C18:0) → AMP + Diphosphate + Stearoyl-CoA (n-C18:0CoA) | cytosol | 6.2.1.3 | ACSL3 or ACSL5 or ACSL3 or ACSL1 | -
fatty-acid--CoA ligase (hexadecenoate) | ATP + Coenzyme A + Hexadecenoate (n-C16:1) ⇌ AMP + Diphosphate + Hexadecenoyl-CoA (n-C16:1CoA) | cytosol | - | (ACSL1) or (ACSBG2) | -
EC:6.2.1.3 | ATP + Coenzyme A + Hexadecenoate (n-C16:1) → AMP + Diphosphate + trans-Hexadec-2-enoyl-CoA | cytosol | 6.2.1.3 | ACSL4 or ACSL3 or ACSBG2 or SLC27A2 or ACSL1 or ACSL6 or ACSL5 | 8584017
EC:6.2.1.3 | ATP + Coenzyme A + Hexadecenoate (n-C16:1) ⇌ AMP + Diphosphate + palmitoleyl-CoA(4-) | cytosol | 6.2.1.3 | - | 8584017
C160 fatty acid activation | ATP + Coenzyme A + Hexadecanoate (n-C16:0) → AMP + Diphosphate + Palmitoyl-CoA (n-C16:0CoA) | cytosol | 6.2.1.3 | (ACSL3) or (ACSL5) or (ACSL1) or (ACSL3) or (ACSL4) or (ACSBG2) | 1531127
fatty-acid--CoA ligase (tetradecanoate) | ATP + Coenzyme A + tetradecanoate (n-C14:0) → AMP + Diphosphate + Tetradecanoyl-CoA (n-C14:0CoA) | cytosol | 6.2.1.3 | ACSL3 | -
production of myristoylcarnitine | L-Carnitine + Tetradecanoyl-CoA (n-C14:0CoA) ⇌ Coenzyme A + myristoyl carnitine | cytosol | - | CPT1A or CPT1B or CPT1C | 19137688, 15653102, 12403251
transport of myristoyl carnitine into extra cellular space | myristoyl carnitine [cytosol] → myristoyl carnitine [extracellular space] | several | - | - | -
fatty-acid--CoA ligase | ATP + Coenzyme A + pentadecanoate ⇌ AMP + Diphosphate + pentadecanoyl Coenzyme A | cytosol | 6.2.1.3 | ACSL4 or ACSL1 or ACSL3 or ACSL3 | 15292367
fatty-acid--CoA ligase | ATP + Coenzyme A + margarate ⇌ AMP + Diphosphate + heptadecanoyl coa | cytosol | 6.2.1.3 | ACSL4 or ACSL1 or ACSL3 or ACSL3 | 15292367
fatty-acid--CoA ligase | ATP + Coenzyme A + trans-vaccenate ⇌ AMP + Diphosphate + vaccenyl coenzyme A | cytosol | 6.2.1.3 | ACSL1 | 15292367
fatty-acid--CoA ligase | ATP + Coenzyme A + elaidate ⇌ AMP + Diphosphate + trans-Octadec-2-enoyl-CoA | cytosol | 6.2.1.3 | ACSL1 | 15292367
fatty-acid--CoA ligase | ATP + Coenzyme A + gamma-linolenate ⇌ AMP + Diphosphate + gamma-linolenoyl-CoA(4-) | cytosol | 6.2.1.3 | (ACSL1) or (ACSL4) or (ACSL3) or (ACSBG2) or (ACSL6) or (ACSL5) | 15292367
RE3103 | proton + Malonyl-CoA + gamma-linolenoyl-CoA(4-) → carbon dioxide + Coenzyme A + 3-oxo-dihomo-gama-linolenoyl-CoA | cytosol | - | (ELOVL4) or (ELOVL6) or (ELOVL5) or (ELOVL2) | 10970790
fatty-acid--CoA ligase | ATP + Coenzyme A + alpha-linolenate ⇌ AMP + Diphosphate + alpha-Linolenoyl-CoA | cytosol | 6.2.1.3 | ACSL1 | 15292367
fatty-acid--CoA ligase | ATP + Coenzyme A + stearidonic acid C18:4, n-3 ⇌ AMP + Diphosphate + stearidonyl coenzyme A | cytosol | 6.2.1.3 | ACSL1 | 15292367
fatty-acid--CoA ligase | ATP + Coenzyme A + arachidate → AMP + Diphosphate + arachidyl coenzyme A | cytosol | 6.2.1.3 | ACSL1 | 15292367
fatty-acid--CoA ligase | ATP + Coenzyme A + dihomo-gamma-linolenic acid (n-6) ⇌ AMP + Diphosphate + dihomo-gamma-linolenyl coenzyme A | cytosol | 6.2.1.3 | ACSL1 | 15292367
RE3104 | proton + Nicotinamide adenine dinucleotide phosphate - reduced + trans-2-cis,cis,cis-8,11,14-eicosatetraenoyl-CoA ⇌ Nicotinamide adenine dinucleotide phosphate + dihomo-gamma-linolenyl coenzyme A | cytosol | - | - | 10970790
RE3165 | proton + Malonyl-CoA + dihomo-gamma-linolenyl coenzyme A → carbon dioxide + Coenzyme A + 3-oxo-docosa-cis,cis,cis-10,13,16-trienoyl-CoA | cytosol | - | (ELOVL4) or (ELOVL6) or (ELOVL5) or (ELOVL2) | 10970790
RE3166 | proton + Nicotinamide adenine dinucleotide phosphate - reduced + 3-oxo-docosa-cis,cis,cis-10,13,16-trienoyl-CoA ⇌ Nicotinamide adenine dinucleotide phosphate + 3(S)-hydroxy-10,13,16-all-cis-docosatrienoyl-CoA | cytosol | - | - | 10970790
RE3167 | 3(S)-hydroxy-10,13,16-all-cis-docosatrienoyl-CoA ⇌ Water + trans,cis,cis,cis-2,10,13,16-docosatetraenoyl-CoA | cytosol | - | - | 10970790
RE3168 | proton + Nicotinamide adenine dinucleotide phosphate - reduced + trans,cis,cis,cis-2,10,13,16-docosatetraenoyl-CoA ⇌ Nicotinamide adenine dinucleotide phosphate + cis,cis,cis-10,13,16-docosatrienoyl-CoA | cytosol | - | - | 10970790
fatty-acid--CoA ligase | ATP + Coenzyme A + arachidonate ⇌ AMP + Diphosphate + arachidonoyl-CoA(4-) | cytosol | 6.2.1.3 | (ACSL3) or (ACSL3) or (ACSL1) or (ACSL4) or (ACSL4) or (ACSBG2) | 15292367
RE3151 | proton + Malonyl-CoA + arachidonoyl-CoA(4-) → carbon dioxide + Coenzyme A + 3-oxo-docosa-7,10,13,16-all-cis-tetraenoyl-CoA | cytosol | - | (ELOVL4) or (ELOVL6) or (ELOVL5) or (ELOVL2) | 10970790
RE3152 | proton + Nicotinamide adenine dinucleotide phosphate - reduced + 3-oxo-docosa-7,10,13,16-all-cis-tetraenoyl-CoA ⇌ Nicotinamide adenine dinucleotide phosphate + 3(S)-hydroxy-docosa-7,10,13,16-all-cis-tetraenoyl-CoA | cytosol | - | - | 10970790
RE3153 | 3(S)-hydroxy-docosa-7,10,13,16-all-cis-tetraenoyl-CoA ⇌ Water + 2E,7Z,10Z,13Z,16Z-docosapentaenoyl-CoA | cytosol | - | - | 10970790
fatty-acid--CoA ligase | ATP + Coenzyme A + eicosatetranoic acid ⇌ AMP + Diphosphate + eicosatetranoyl coenzyme A | cytosol | 6.2.1.3 | ACSL1 | 15292367
fatty-acid--CoA ligase | ATP + Coenzyme A + timnodonic acid C20:5, n-3 ⇌ AMP + Diphosphate + timnodonyl coenzyme A | cytosol | 6.2.1.3 | ACSL1 | 15292367
fatty-acid--CoA ligase | ATP + Coenzyme A + phytanate ⇌ AMP + Diphosphate + phytanoyl-CoA(4-) | cytosol | 6.2.1.3 | SLC27A2 | -
fatty-acid--CoA ligase | ATP + Coenzyme A + adrenic acid ⇌ AMP + Diphosphate + adrenyl coenzyme A | cytosol | 6.2.1.3 | ACSL1 | 15292367
fatty-acid--CoA ligase | ATP + Coenzyme A + docosa-4,7,10,13,16-pentaenoic acid ⇌ AMP + Diphosphate + docosa-4,7,10,13,16-pentaenoyl coenzyme A | cytosol | 6.2.1.3 | ACSL1 | 15292367
fatty-acid--CoA ligase | ATP + Coenzyme A + clupanodonic acid ⇌ AMP + Diphosphate + clupanodonyl CoA | cytosol | 6.2.1.3 | ACSL1 | 15292367
fatty-acid--CoA ligase | ATP + Coenzyme A + cervonic acid, C22:6 n-3 ⇌ AMP + Diphosphate + cervonyl coenzyme A | cytosol | 6.2.1.3 | ACSL1 | 15292367
fatty-acid--CoA ligase | ATP + Coenzyme A + lignocerate ⇌ AMP + Diphosphate + lignocericyl coenzyme A | cytosol | 6.2.1.3 | ACSL1 | 15292367
fatty-acid--CoA ligase | ATP + Coenzyme A + nervonate ⇌ AMP + Diphosphate + nervonyl coenzyme A | cytosol | 6.2.1.3 | ACSL1 | 15292367
fatty-acid--CoA ligase | ATP + Coenzyme A + tetracosatetraenoic acid n-6 ⇌ AMP + Diphosphate + tetracosatetraenoyl coenzyme A | cytosol | 6.2.1.3 | ACSL1 | 15292367
fatty-acid--CoA ligase | ATP + Coenzyme A + tetracosapentaenoic acid, n-6 ⇌ AMP + Diphosphate + tetracosapentaenoyl coenzyme A, n-6 | cytosol | 6.2.1.3 | ACSL1 | 15292367
fatty-acid--CoA ligase | ATP + Coenzyme A + tetracosapentaenoic acid, n-3 ⇌ AMP + Diphosphate + tetracosapentaenoyl coenzyme A, n-3 | cytosol | 6.2.1.3 | ACSL1 | 15292367
fatty-acid--CoA ligase | ATP + Coenzyme A + tetracosahexaenoic acid, n-3 ⇌ AMP + Diphosphate + tetracosahexaenoyl coenzyme A | cytosol | 6.2.1.3 | ACSL1 | 15292367
fatty-acid--CoA ligase (n-C26:0) | ATP + Coenzyme A + cerotate ⇌ AMP + Diphosphate + Hexacosanoyl-CoA (n-C26:0CoA) | cytosol | 6.2.1.3 | ACSL1 | 15292367
fatty-acid--CoA ligase (butanoate), mitochondrial | Coenzyme A + ATP + butyrate → AMP + Diphosphate + Butanoyl-CoA | mitochondrion | 6.2.1.2 | ACSM1 | 11470804, 3297476
fatty-acid--CoA ligase (octanoate) | ATP + Coenzyme A + octanoate (n-C8:0) → AMP + Diphosphate + Octanoyl-CoA (n-C8:0CoA) | cytosol | 6.2.1.2 | (ACSL3) or (ACSL3) | -
production of octanoylcarnitine | L-Carnitine + Octanoyl-CoA (n-C8:0CoA) ⇌ Coenzyme A + octanoyl carnitine | cytosol | - | CPT1A or CPT1B or CPT1C | 21083904, 20413428
transport of octanoyl carnitine into the extra cellular space | octanoyl carnitine [cytosol] → octanoyl carnitine [extracellular space] | several | - | - | -
Beta oxidation of long chain fatty acid | 3 Nicotinamide adenine dinucleotide + 3 Coenzyme A + 3 O2 + 3 Water + nervonyl coenzyme A → 3 proton + 3 Nicotinamide adenine dinucleotide - reduced + 3 Acetyl-CoA + 3 Hydrogen peroxide + Octadecenoyl-CoA (n-C18:1CoA) | peroxisome | 4.2.1.74 | (HSD17B4 and ACAA1 and ACOX1) or (ACOX1 and ACAA1 and EHHADH) or (ACOX1 and HSD17B4 and ACAA1) or (ACAA1 and ACOX1 and EHHADH) | -

Subsystem: Fatty acid oxidation